Eucalyptus Oil
Caenorhabditis elegans, Comparative Toxicogenomics Database, MeSH D000078122

Eucalyptus Oil results in increased expression of mRNA:
- cyp-14A3, gcs-1, gpx-6, gst-4, hsp-4, hsp-6, sod-3 (PMID 33159585)

Eucalyptus Oil results in decreased expression of mRNA:
- daf-16, skn-1, sod-4 (PMID 33159585)

Eucalyptus Oil affects the localization of protein:
- daf-16, skn-1 (PMID 33159585)

Interactions in context:
- BUS-5 protein affects the reaction [Eucalyptus Oil results in decreased expression of DAF-16 mRNA] (PMID 33159585)
- BUS-5 protein affects the reaction [Eucalyptus Oil results in decreased expression of SKN-1 mRNA] (PMID 33159585)
- BUS-5 protein affects the reaction [Eucalyptus Oil results in decreased expression of SOD-4 mRNA] (PMID 33159585)
- BUS-5 protein affects the reaction [Eucalyptus Oil results in increased expression of CYP-14A3 mRNA] (PMID 33159585)
- BUS-5 protein affects the reaction [Eucalyptus Oil results in increased expression of GCS-1 mRNA] (PMID 33159585)
- BUS-5 protein affects the reaction [Eucalyptus Oil results in increased expression of GPX-6 mRNA] (PMID 33159585)
- BUS-5 protein affects the reaction [Eucalyptus Oil results in increased expression of GST-4 mRNA] (PMID 33159585)
- BUS-5 protein affects the reaction [Eucalyptus Oil results in increased expression of HSP-4 mRNA] (PMID 33159585)
- BUS-5 protein affects the reaction [Eucalyptus Oil results in increased expression of HSP-6 mRNA] (PMID 33159585)
- BUS-5 protein affects the reaction [Eucalyptus Oil results in increased expression of SOD-3 mRNA] (PMID 33159585)
- BUS-5 protein affects the susceptibility to Eucalyptus Oil (PMID 33159585)

Effects on cell and tissue processes:
- [BUS-5 protein affects cellular response to chemical stimulus] which affects the susceptibility to Eucalyptus Oil, in Body Regions (PMID 33159585)
- BUS-5 protein affects the reaction [Eucalyptus Oil results in decreased multicellular organismal reproductive process] (PMID 33159585)
- Eucalyptus Oil results in decreased multicellular organismal reproductive process (PMID 33159585)
- BUS-5 protein affects the reaction [Eucalyptus Oil results in decreased reproduction] (PMID 33159585)
- Eucalyptus Oil results in decreased reproduction (PMID 33159585)
